A drug

Properties:
- Formula: C19H15NO6
- Exact mass: 353.0899
- Mol weight: 353.32

Efficacy:
- Anticoagulant, Vitamin K antagonist

Targets:
- VKORC1
- NQO1

Pathways of the targets:
- Ubiquinone and other terpenoid-quinone biosynthesis (hsa00130)

Class:
- Blood modifier agent
- DG01950  Antithrombotic agent
- DG01708  Coumarin anticoagulant
- DG01759  Dicumarol type coumarin derivative

This drug is Acenocoumarol (INN).
KEGG drug D07064
Also called: Acenocoumarin; Mini-sintrom (TN)

Classification:
- Anatomical Therapeutic Chemical (ATC) classification > B BLOOD AND BLOOD FORMING ORGANS > B01 ANTITHROMBOTIC AGENTS > B01A ANTITHROMBOTIC AGENTS > B01AA Vitamin K antagonists > B01AA07 Acenocoumarol
- Drug groups > Blood modifier agent > DG01950  Antithrombotic agent > DG01708  Coumarin anticoagulant > DG01759  Dicumarol type coumarin derivative
- Target-based classification of drugs > Enzymes > Oxidoreductases (EC1) > NAD(P)H dehydrogenase > NQO1
- Target-based classification of drugs > Enzymes > Oxidoreductases (EC1) > Vitamin-K-epoxide reductase > VKORC1

Comment:
- Coumarin derivative
- ATC code: B01AA07

Cross-references:
- CAS: 152-72-7
- PubChem: 51091406
- LigandBox: D07064
- NIKKAJI: J5.869F
